Possible Caenorhabditis elegans genes, matched automatically to the figure's text: lin-24, ced-10, ced-5, ced-2, daf-16, pmk-1, lys-1, gst-4, irg-1, skn-1, dod-22

Caption: Dual functional and integrated model of LIN‐24 activity in C. elegans. (A) Under pathological gain‐of‐function mutations (lin‐24, lin‐33), excessive pore formation disrupts Pn.p cell membranes, exposing “eat‐me” signals that activate the CED‐2/CED‐5/CED‐10 engulfment pathway, leading to nonapoptotic cytotoxic death. (B) Under physiological induction by starvation or bacterial infection, moderate LIN‐24 activation promotes lipid catabolism, mitochondrial remodeling, and immune gene expression via DAF‐16, PMK‐1, and SKN‐1, enhancing stress resilience and survival. (C) Integrated model: the biological outcome of LIN‐24 activity depends on its activation level and cellular context, functioning as a molecular switch between cytotoxic and cytoprotective states
Paper: LIN‐24 as a Molecular Switch: Dual Cytotoxic and Cytoprotective Roles of an Aerolysin‐Like Protein in C. elegans
. Sharoen Yu Ming Lim, et al. J Appl Toxicol. 2025 Dec 29;46(4). PMC12945463, F1
Pathway figure: Dual functional and integrated model of LIN‐24 activity in C
